KIF27 (Homo sapiens): relations recorded in Comparative Toxicogenomics Database

KIF27 is affected by 4,4'-sulfonyldiphenol [PMID 31601247]; Arsenic Trioxide [PMID 25258189]; acrolein [PMID 32845096]; benzo[a]pyrene [PMID 27901495]; bisphenol A [PMID 29275510]; fulvestrant [PMID 31601247]; lead(0) [PMID 37386098]; mifepristone [PMID 17584828]; ozone [PMID 32845096]; paracetamol [PMID 26690555]; sodium arsenite [PMID 22714537, 37682722]; sunitinib [PMID 31533062].